Pathway figure: The involvement of Crk1 in the ubiquitin pathway and the G protein pathway
Paper: Ubiquitin proteolysis of a CDK-related kinase regulates titan cell formation and virulence in the fungal pathogen Cryptococcus neoformans. Chengjun Cao, et al. Nat Commun. 2022;13:6397. PMC9613880, F6
Possible Homo sapiens genes, matched automatically to the figure's text: ATP8A2, APRT, MFAP1, CGA, SKP1, FBP1, FZD4, NMUR1, LPAR3, LGR6, MRGPRX3, MRGPRX4, GPR151, OXER1, GPRC6A, MRGPRX1, VN1R17P, GPR166P, GRM1, GRM2, GRM3, GRM4, GRM5, GRM6, GRM7, GRM8, CASR, GABBR1, GABBR2, GPR156, GPR158, GPR179, GPRC5A, GPRC5B, GPRC5C, GPRC5D, PSMA1, PSMA2, PSMA3, PSMA4, PSMA5, PSMA6, PSMA7, PSMA8, PSMB1, PSMB10, PSMB2, PSMB3, PSMB4, PSMB5, PSMB6, PSMB7, PSMB8, PSMB9, PSMC1, PSMC2, PSMC3, PSMC4, PSMC5, PSMC6, PSMD1, PSMD10, PSMD11, PSMD12, PSMD13, PSMD14, PSMD2, PSMD3, PSMD4, PSMD5, PSMD6, PSMD7, PSMD8, PSMD9, PSME1, PSME2, PSME3, PSMF1, SEM1, USP5, TMEM54, CACUL1

Caption: The SCF(Fbp1) E3 ligase interacts with Crk1 for its ubiquitination and degradation at the 26 S proteasome. Overproduction of Crk1 under titan cell-inducing conditions promotes Gpa1 phosphorylation. The phosphorylated Gpa1 is translocated to the plasma membrane for its binding with the G protein-coupled receptor, which activates Gpa1-cAMP signaling to regulate cell enlargement.
